Adam15 (MGI:MGI:1333882)
GO-CAM causal activity model. Organism: Mus musculus.

Annotated activities:
- Adam15 acts causally upstream of or within cardiac epithelial to mesenchymal transition [mutant phenotype: PMID 19156209]